cinnamaldehyde
Canis lupus, Comparative Toxicogenomics Database, MeSH C012843

Effects on cell and tissue processes:
- cinnamaldehyde results in increased positive regulation of serotonin secretion, in Ileum, Organoids (PMID 39643203)
